Ortholog: 31-hydroxy-L-isoleucine 4-dioxygenase
KEGG ortholog K24449
Symbol: hliB
EC: 1.14.11.75

Functional classification:
  KEGG Orthology (KO) > Not Included in Pathway or Brite > Unclassified: metabolism > Enzymes with EC numbers
  Enzymes > 1. Oxidoreductases > 1.14  Acting on paired donors, with incorporation or reduction of molecular oxygen > 1.14.11  With 2-oxoglutarate as one donor, and incorporation of one atom of oxygen into each donor > 1.14.11.75  31-hydroxy-L-isoleucine 4-dioxygenase

Cross-references:
  COG: COG4340

References:
  Smirnov SV et al. A novel l-isoleucine-4'-dioxygenase and l-isoleucine dihydroxylation cascade in Pantoea ananatis. Microbiologyopen 2:471-81 (2013) doi:10.1002/mbo3.87
